# ESR2, estrogen receptor 2 (ER beta) (Macaca mulatta)

Lipid-related gene in the LIPID MAPS Proteome Database (LMP014072). Gene ID 574110. UniProt F6UFU5.

Map Location: chromosome:7
Similarity: Belongs to the nuclear hormone receptor family.
Similarity: Belongs to the nuclear hormone receptor family. NR3 subfamily.
Similarity: Contains nuclear receptor DNA-binding domain.
Subcellular Location: Nucleus
KEGG pathways: Estrogen signaling pathway; Prolactin signaling pathway
GO function: core promoter sequence-specific DNA binding (IEA); estrogen receptor activity (IEA); estrogen response element binding (IEA); ligand-activated sequence-specific DNA binding RNA polymerase II transcription factor activity (IEA); steroid binding (IEA); zinc ion binding (IEA)
GO process: brain development (IEA); epithelial cell maturation involved in prostate gland development (IEA); hormone-mediated apoptotic signaling pathway (IEA); intracellular estrogen receptor signaling pathway (IEA); negative regulation of androgen receptor signaling pathway (IEA); negative regulation of epithelial cell proliferation (IEA); negative regulation of transcription from RNA polymerase II promoter (IEA); neuron migration (IEA); ovarian follicle development (IEA); positive regulation of sequence-specific DNA binding transcription factor activity (IEA); prostate gland epithelium morphogenesis (IEA); uterus development (IEA); vagina development (IEA)
GO component: mitochondrion (IEA); nucleus (IEA)
Domains: Estrogen receptor beta/gamma; Estrogen receptor beta, N-terminal; Nuclear hormone receptor, ligand-binding; Nuclear hormone receptor, ligand-binding, core; Oestrogen receptor/oestrogen-related receptor; Steroid hormone receptor; Zinc finger, NHR/GATA-type; Zinc finger, nuclear hormone receptor-type